Ppargc1a, peroxisome proliferative activated receptor, gamma, coactivator 1 alpha (Mus musculus)
============================================================

Lipid-related gene in the LIPID MAPS Proteome Database (LMP002839). Gene ID 19017. UniProt O70343.

Synonyms: A830037N07Rik; ENSMUSG00000079510; Gm11133; PGC-1; PGC-1v; Pgc-1alpha; Pgc1; Pgco1; Ppargc1
Alternate names: peroxisome proliferator-activated receptor gamma coactivator 1-alpha; PGC-1-alpha; Pgc-1alphaa; PPARGC-1-alpha; PPAR Gamma Coactivator-1; PPAR-gamma coactivator 1-alpha; PPAR gamma coactivator variant form; peroxisome proliferator-activated receptor gamma coactivator-1 alpha
Map Location: 5 C1 5
Disruption Phenotype: Mice show abnormal diurnal rhythms of activity, body temperature and metabolic rate. {ECO:0000269 PubMed:17476214}.
Function: Transcriptional coactivator for steroid receptors and nuclear receptors. Greatly increases the transcriptional activity of PPARG and thyroid hormone receptor on the uncoupling protein promoter. Can regulate key mitochondrial genes that contribute to the program of adaptive thermogenesis. Plays an essential role in metabolic reprogramming in response to dietary availability through coordination of the expression of a wide array of genes involved in glucose and fatty acid metabolism. Induces the expression of PERM1 in the skeletal muscle in an ESRRA-dependent manner. Also involved in the integration of the circadian rhythms and energy metabolism. Required for oscillatory expression of clock genes, such as ARNTL/BMAL1 and NR1D1, through the coactivation of RORA and RORC, and metabolic genes, such as PDK4 and PEPCK. Isoform 4 specifically activates the expression of IGF1 and suppresses myostatin expression in skeletal muscle leading to muscle fiber hypertrophy. {ECO:0000269 PubMed:15744310, ECO:0000269 PubMed:17476214, ECO:0000269 PubMed:23217713, ECO:0000269 PubMed:9529258}.
Induction: Dramatically induced in brown adipose tissue and skeletal muscle by exposure of animals to cold. Up-regulated in brown adipose tissue of obese leptin-deficient (ob/ob) and leptin- unresponsive (db/db) mice. Leptin is required for normal basal and cold-stimulated expression in brown adipose tissue and hyperleptinemia rapidly up-regulates its expression. Induced in muscle by exercise. Oscillates diurnally in liver and skeletal muscle. {ECO:0000269 PubMed:11108270, ECO:0000269 PubMed:17476214, ECO:0000269 PubMed:22237023, ECO:0000269 PubMed:23217713, ECO:0000269 PubMed:9529258}.
Ptm: Heavily acetylated by GCN5 and biologically inactive under conditions of high nutrients. Deacetylated by SIRT1 in low nutrients/high NAD conditions. {ECO:0000269 PubMed:15744310}.
Ptm: Phosphorylation by AMPK in skeletal muscle increases activation of its own promoter. Phosphorylated by CLK2. {ECO:0000269 PubMed:17609368, ECO:0000269 PubMed:20074525}.
Ptm: Ubiquitinated. Ubiquitination by RNF34 induces proteasomal degradation. {ECO:0000250 UniProtKB:Q9UBK2}.
Similarity: Contains 1 RRM (RNA recognition motif) domain. {ECO:0000255 PROSITE-ProRule:PRU00176}.
Subcellular Location: Nucleus. Nucleus, PML body.
Subunit: Homooligomer (By similarity). Interacts with MYBBP1A; inhibits MYBBP1A transcriptional activation. Interacts with PRDM16, LPIN1 and PML. Interacts (via LXXLL motif) with RORA and RORC (via AF-2 motif); activates RORA and RORC transcriptional activation. Interacts with LRPPRC (By similarity). Interacts with RNF34 (via RING-type zinc finger) (By similarity). {ECO:0000250 UniProtKB:Q9UBK2, ECO:0000269 PubMed:14744933, ECO:0000269 PubMed:16950137, ECO:0000269 PubMed:17476214, ECO:0000269 PubMed:17618855, ECO:0000269 PubMed:18483224, ECO:0000269 PubMed:22886304}.
Tissue Specificity: White quadriceps and red tibialis anterior (TA) muscles, liver, kidney and brown adipose tissue (at protein level). Skeletal muscle, brown adipose tissue, heart, kidney and brain. {ECO:0000269 PubMed:17476214, ECO:0000269 PubMed:23217713, ECO:0000269 PubMed:9529258}.
KEGG pathways: AMPK signaling pathway
GO function: chromatin DNA binding (IDA); DNA binding (IDA); ligand-dependent nuclear receptor transcription coactivator activity (IEA); nucleotide binding (IEA); RNA binding (IEA); sequence-specific DNA binding (ISS); transcription coactivator activity (IDA); transcription factor binding (IPI)
GO process: androgen metabolic process (IEA); cellular response to fatty acid (IEA); cellular response to hypoxia (IEA); cellular response to nitrite (IEA); cellular response to oxidative stress (IMP); cellular response to thyroid hormone stimulus (IEA); cellular response to tumor necrosis factor (IEA); circadian regulation of gene expression (IDA); flavone metabolic process (IEA); galactose metabolic process (IEA); mitochondrion organization (IEA); negative regulation of glycolytic process (IEA); negative regulation of neuron apoptotic process (IMP); negative regulation of neuron death (ISS); negative regulation of receptor activity (IEA); neuron death (IEA); positive regulation of ATP biosynthetic process (IMP); positive regulation of cellular respiration (IMP); positive regulation of energy homeostasis (IMP); positive regulation of fatty acid oxidation (IEA); positive regulation of mitochondrial DNA metabolic process (IMP); positive regulation of mitochondrion organization (IMP); positive regulation of muscle tissue development (IMP); positive regulation of sequence-specific DNA binding transcription factor activity (IDA); positive regulation of smooth muscle cell proliferation (IEA); positive regulation of transcription, DNA-templated (IDA); positive regulation of transcription from RNA polymerase II promoter (IMP); regulation of circadian rhythm (IDA); regulation of N-methyl-D-aspartate selective glutamate receptor activity (IEA); regulation of transcription, DNA-templated (ISS); respiratory electron transport chain (IDA); response to cold (IEA); response to epinephrine (IEA); response to leucine (IEA); response to muscle activity (IMP); response to norepinephrine (IEA); response to starvation (IEA); response to statin (IEA); transcription, DNA-templated (IEA)
GO component: cytosol (IEA); nucleoplasm (TAS); nucleus (IDA)
Domains: Nucleotide-binding alpha-beta plait domain; RNA recognition motif domain